N/A, hypoxia leads to Increase, Cancer
Key event relationship 3370, AOP-Wiki
Upstream event: N/A, hypoxia
Downstream event: Increase, Cancer

Part of:
- Succinate dehydrogenase inactivation leads to cancer through hypoxic-like mechanisms (AOP 546)